MNXR171763: reaction in the MetaNetX namespace

Reaction: GDP (MNXM1103285) + a 2'-deoxyribonucleoside 5'-diphosphate (MNXM732586) = GTP (MNXM1103553) + a 2'-deoxyribonucleoside 5'-phosphate (MNXM6057)
Not balanced or not checked.

The same reaction in each source database:
- Rhea 62124: a 2'-deoxyribonucleoside 5'-phosphate + GTP = a 2'-deoxyribonucleoside 5'-diphosphate + GDP
